Pathway figure: Function and mechanism of exosomes derived from different cells as communication mediators in colorectal cancer metastasis
Paper: Function and mechanism of exosomes derived from different cells as communication mediators in colorectal cancer metastasis. Chen Yimin E, et al. iScience. 2024 Apr 19;27(4). PMC10945197, F3
Text mining of the figure suggests these Homo sapiens genes: RHOA, NRP1, MIR1246, RPPH1, PTEN, CXCR3, CXCL12, CXCR4

Caption: Exosomes derived from CRC are involved in tumor immune escapeFor example, the exosomal miR-203a-3p derived from CRC induced macrophage M2 polarization by modulating PTEN and activating the PI3K/AKT signaling pathway, thereby exerting its role in facilitating tumor metastasis
